# High-affinity hexose transporter HXT6 (HXT6, YDR343C, UniProt P39003)

Organism: Saccharomyces cerevisiae S288C
Location: Membrane; Multi-pass membrane protein
General function: Involved in transmembrane transporter activity
Specific function: High-affinity glucose transporter

## Metabolites
D-Glucose; D-Fructose; hydron; D-Mannose

## Gene Ontology
Component: cell part; membrane; membrane part; intrinsic to membrane; integral to membrane
Function: transmembrane transporter activity; substrate-specific transmembrane transporter activity; transporter activity
Process: transmembrane transport; establishment of localization; transport

## References
PMID 7651133, PMID 9169867, PMID 12872131, PMID 16847258